iRhto1108C (BioModels MODEL2408140001): genome-scale metabolic model of an unnamed organism

The model has 2251 reactions, 2038 metabolites and 1110 genes. Metabolites by compartment: cytoplasm 786, mitochondrion 350, peroxisome 226, extracellular 204, endoplasmic reticulum 97, endoplasmic reticulum membrane 90, lipid particle 77, cell envelope 45, nucleus 45, mitochondrial membrane 35, Golgi 27, vacuole 26, vacuolar membrane 17, Golgi membrane 13.
The model assigns no subsystems; reactions are grouped by the KEGG pathway of their KEGG reaction, so a group may be only a fragment of its pathway.

Subsystems (reactions, genes):
- Transport reactions: 643, 180
- Reactions with no subsystem: 582, 267
- Exchange and demand reactions: 190, 0
- Purine metabolism: 69, 88
- Glycerophospholipid metabolism: 51, 39
- Pyrimidine metabolism: 50, 40
- Arginine and proline metabolism: 37, 33
- Pyruvate metabolism: 33, 36
- Cysteine and methionine metabolism: 32, 34
- Aminoacyl-tRNA biosynthesis: 30, 30
- Glycine, serine and threonine metabolism: 27, 29
- Alanine, aspartate and glutamate metabolism: 26, 30
- Fatty acid biosynthesis: 26, 10
- Inositol phosphate metabolism: 25, 24
- Carbon fixation pathways in prokaryotes: 23, 22
- Carbon fixation in photosynthetic organisms: 23, 21
- Amino sugar and nucleotide sugar metabolism: 23, 38
- Phenylalanine, tyrosine and tryptophan biosynthesis: 22, 20
- Glyoxylate and dicarboxylate metabolism: 21, 29
- N-Glycan biosynthesis: 21, 17
- One carbon pool by folate: 20, 13
- Methane metabolism: 19, 22
- Valine, leucine and isoleucine biosynthesis: 18, 12
- Tryptophan metabolism: 18, 23
- Valine, leucine and isoleucine degradation: 18, 17
- Glycolysis / Gluconeogenesis: 18, 22
- Glycerolipid metabolism: 18, 17
- Butanoate metabolism: 17, 21
- Nicotinate and nicotinamide metabolism: 17, 19
- Pentose and glucuronate interconversions: 17, 15
- Folate biosynthesis: 15, 9
- Porphyrin and chlorophyll metabolism: 14, 13
- Citrate cycle (TCA cycle): 14, 16
- Lysine biosynthesis: 13, 15
- Terpenoid backbone biosynthesis: 13, 13
- Pentose phosphate pathway: 13, 17
- Riboflavin metabolism: 12, 10
- Lysine degradation: 12, 15
- Phenylalanine metabolism: 12, 18
- Pantothenate and CoA biosynthesis: 11, 14
- Steroid biosynthesis: 11, 10
- Glutathione metabolism: 11, 18
- Ubiquinone and other terpenoid-quinone biosynthesis: 11, 11
- Fatty acid degradation: 10, 8
- Fructose and mannose metabolism: 10, 11
- Nitrogen metabolism: 10, 7
- Thiamine metabolism: 10, 5
- Various types of N-glycan biosynthesis: 10, 9
- Glycosylphosphatidylinositol(GPI)-anchor biosynthesis: 10, 15
- Starch and sucrose metabolism: 9, 15
- Histidine metabolism: 9, 11
- Vitamin B6 metabolism: 9, 5
- Galactose metabolism: 9, 9
- Tyrosine metabolism: 9, 11
- Carotenoid biosynthesis: 9, 3
- Propanoate metabolism: 8, 13
- Sphingolipid metabolism: 8, 9
- Benzoate degradation: 8, 9
- Fatty acid elongation: 6, 6
- Synthesis and degradation of ketone bodies: 6, 7
- Glucosinolate biosynthesis: 6, 3
- Sulfur metabolism: 5, 5
- beta-Alanine metabolism: 5, 5
- D-Glutamine and D-glutamate metabolism: 5, 5
- Cyanoamino acid metabolism: 5, 4
- Biosynthesis of unsaturated fatty acids: 5, 3
- Phenylpropanoid biosynthesis: 5, 7
- Biotin metabolism: 4, 3
- Isoquinoline alkaloid biosynthesis: 4, 6
- Aminobenzoate degradation: 4, 7
- Aflatoxin biosynthesis: 4, 4
- Styrene degradation: 4, 5
- Streptomycin biosynthesis: 3, 4
- Chlorocyclohexane and chlorobenzene degradation: 3, 3
- Ascorbate and aldarate metabolism: 3, 3
- Atrazine degradation: 2, 2
- Taurine and hypotaurine metabolism: 2, 2
- Arachidonic acid metabolism: 2, 1
- Tropane, piperidine and pyridine alkaloid biosynthesis: 2, 4
- Sesquiterpenoid and triterpenoid biosynthesis: 2, 1
- Novobiocin biosynthesis: 2, 5
- Penicillin and cephalosporin biosynthesis: 2, 4
- Retinol metabolism: 2, 2
- D-Arginine and D-ornithine metabolism: 2, 3
- Glycosaminoglycan degradation: 2, 1
- Butirosin and neomycin biosynthesis: 1, 2
- C5-Branched dibasic acid metabolism: 1, 2
- Indole alkaloid biosynthesis: 1, 1
- Dioxin degradation: 1, 8
- Polycyclic aromatic hydrocarbon degradation: 1, 8
- Naphthalene degradation: 1, 8
- Other types of O-glycan biosynthesis: 1, 3
- Glycosaminoglycan biosynthesis - chondroitin sulfate / dermatan sulfate: 1, 1
- Glycosaminoglycan biosynthesis - heparan sulfate / heparin: 1, 1
- Polyketide sugar unit biosynthesis: 1, 1
- Ether lipid metabolism: 1, 1
- Flavonoid biosynthesis: 1, 2
- Stilbenoid, diarylheptanoid and gingerol biosynthesis: 1, 2
- Tetracycline biosynthesis: 1, 2

Biomass reaction Biomass Rt Clim: 1.00112 (1->3)-beta-D-glucan [cytoplasm] + 0.263454 (1->6)-beta-D-glucan [cell envelope] + 0.015503 (GlcNAc)2 (Man)5 (PP-Dol)1 [cytoplasm] + 0.386254 Ala-tRNA(Ala) [cytoplasm] + 0.0001 S-adenosyl-L-methionine [cytoplasm] + 0.152604 Arg-tRNA(Arg) [cytoplasm] + 0.183441 Asn-tRNA(Asn) [cytoplasm] + 0.183441 Asp-tRNA(Asp) [cytoplasm] + 167.449 ATP [cytoplasm] + 0.0001 biotin [cytoplasm] + 0.001286 Calcium ion [cytoplasm] + 0.023669 chitin [cytoplasm] + 0.0001 coenzyme A [cytoplasm] + 0.07053 CTP [cytoplasm] + 0.000114 Copper(II) ion [cytoplasm] + 0.005535 Cys-tRNA(Cys) [cytoplasm] + 0.007095 dATP [cytoplasm] + 0.011074 dCTP [cytoplasm] + 0.011074 dGTP [cytoplasm] + 4.1e-05 docosanoate [cytoplasm] + 0.007095 dTTP [cytoplasm] + 0.102571 episterol [cytoplasm] + 0.0001 FAD [cytoplasm] + 0.000664 iron [cytoplasm] + 0.305999 Gln-tRNA(Gln) [cytoplasm] + 0.305999 Glu-tRNA(Glu) [cytoplasm] + 0.351464 Gly-tRNA(Gly) [cytoplasm] + 0.016989 (GlcN)1 (Ino(acyl)-P)1 (Man)4 (EtN)3 (P)3 [endoplasmic reticulum] + 0.0618 GTP [cytoplasm] + 167.408 H2O [cytoplasm] + 0.000478 palmitate [cytoplasm] + 0.0001 heme a [cytoplasm] + 0.076302 His-tRNA(His) [cytoplasm] + 0.23286 Ile-tRNA(Ile) [cytoplasm] + 0.008081 Inositol-P-ceramide [Golgi] + 0.60365 Potassium ion [cytoplasm] + 0.316673 Leu-tRNA(Leu) [cytoplasm] + 0.001219 linoleate [cytoplasm] + 0.000327 alpha-linolenate [cytoplasm] + 0.259743 Lys-tRNA(Lys) [cytoplasm] + 0.04507 Met-tRNA(Met) [cytoplasm] + 0.063607 Magnesium ion [cytoplasm] + 9.4e-05 Manganese(II) ion [cytoplasm] + 0.0001 NAD [cytoplasm] + 0.0001 NADP(+) [cytoplasm] + 0.000318 stearate [cytoplasm] + 0.000584 oleate [cytoplasm] + 0.047788 O-Glycan of S. cerevisiae [Golgi] + 0.021936 1-Phosphatidyl-1D-myo-inositol [cytoplasm] + 0.041166 Phosphatidylcholine [cytoplasm] + 0.009943 Phosphatidylethanolamine [cytoplasm] + 0.148651 Phe-tRNA(Phe) [cytoplasm] + 0.166837 Pro-tRNA(Pro) [cytoplasm] + 0.005332 Phosphatidyl-L-serine [cytoplasm] + 0.0001 pyridoxal 5'-phosphate [cytoplasm] + 0.0001 riboflavin [cytoplasm] + 0.21072 Ser-tRNA(Ser) [cytoplasm] + 0.031223 sulphate [cytoplasm] + 0.0001 spermidine [cytoplasm] + 0.012646 Triacylglycerol [cytoplasm] + 0.0001 THF [cytoplasm] + 0.0001 TDP [cytoplasm] + 0.220209 Thr-tRNA(Thr) [cytoplasm] + 0.025698 Trp-tRNA(Trp) [cytoplasm] + 0.000252 tetracosanoate [cytoplasm] + 0.077488 Tyr-tRNA(Tyr) [cytoplasm] + 0.036971 UTP [cytoplasm] + 0.28979 Val-tRNA(Val) [cytoplasm] + 0.001576 Zinc(II) ion [cytoplasm] => 167.408 ADP [cytoplasm] + 167.408 H+ [cytoplasm] + 167.303 phosphate [cytoplasm] + 0.246044 diphosphate [cytoplasm] + 0.386254 tRNA(Ala), cytoplasmic [cytoplasm] + 0.152604 tRNA(Arg), cytoplasmic [cytoplasm] + 0.183441 tRNA(Asn), cytoplasmic [cytoplasm] + 0.183441 tRNA(Asp), cytoplasmic [cytoplasm] + 0.005535 tRNA(Cys), cytoplasmic [cytoplasm] + 0.305999 tRNA(Gln), cytoplasmic [cytoplasm] + 0.305999 tRNA(Glu), cytoplasmic [cytoplasm] + 0.351464 tRNA(Gly), cytoplasmic [cytoplasm] + 0.076302 tRNA(His), cytoplasmic [cytoplasm] + 0.23286 tRNA(Ile), cytoplasmic [cytoplasm] + 0.316673 tRNA(Leu), cytoplasmic [cytoplasm] + 0.259743 tRNA(Lys), cytoplasmic [cytoplasm] + 0.04507 tRNA(Met), cytoplasmic [cytoplasm] + 0.148651 tRNA(Phe), cytoplasmic [cytoplasm] + 0.166837 tRNA(Pro), cytoplasmic [cytoplasm] + 0.21072 tRNA(Ser), cytoplasmic [cytoplasm] + 0.220209 tRNA(Thr), cytoplasmic [cytoplasm] + 0.025698 tRNA(Trp), cytoplasmic [cytoplasm] + 0.077488 tRNA(Tyr), cytoplasmic [cytoplasm] + 0.28979 tRNA(Val), cytoplasmic [cytoplasm]